Regulated entity: RNF130
Type: protein
Organism: Homo sapiens
Identifier: Q86XS8
Protein name: E3 ubiquitin-protein ligase RNF130

Curated causal relations that act on it:
- Ub:E2 (complex: E2 conjugating enzyme, Ubiquitin) up-regulates the activity of RNF130 by ubiquitination.
  Evidence (PMID 34199813; Homo sapiens): The ubiquitination process is mediated sequentially by three classes of enzymes consisting of a Ub-activating enzyme E1, a Ub-conjugating enzyme E2, and a Ub ligase E3. Ub is first activated by E1 in an adenosine 5′-triphosphate (ATP)-dependent manner t